Increased SARS-CoV-2 production leads to Sustentacular cells, decrease
Key event relationship 2545, AOP-Wiki
Upstream event: Increased SARS-CoV-2 production
Downstream event: Sustentacular cells, decrease

Part of:
- SARS-CoV-2 infection of olfactory epithelium leading to impaired olfactory function (short-term anosmia) (AOP 394)